CTP biosynthesis via de novo pathway in Francisella tularensis subsp. holarctica (strain OSU18)

Class: Pyrimidine metabolism

Sub-pathway: UDP from UMP (UMPK route)
Step 1 of 1: Uridylate kinase, gene pyrH (FTH_0221), UniProt Q0BNT7, EC 2.7.4.22
  UMP + ATP = UDP + ADP [RHEA:24400]
  Regulation: Inhibited by UTP.
  Location: Cytoplasm
  Evidence for the pathway: by sequence model

Sub-pathway: CTP from UDP
Step 2 of 2: CTP synthase, gene pyrG (FTH_1283), UniProt Q0BLA3, EC 6.3.4.2
  UTP + L-glutamine + ATP + H2O = CTP + L-glutamate + ADP + phosphate + 2 H(+) [RHEA:26426]
  L-glutamine + H2O = L-glutamate + NH4(+) [RHEA:15889]
  UTP + NH4(+) + ATP = CTP + ADP + phosphate + 2 H(+) [RHEA:16597]
  Regulation: Allosterically activated by GTP, when glutamine is the substrate; GTP has no effect on the reaction when ammonia is the substrate. The allosteric effector GTP functions by stabilizing the protein conformation that binds the tetrahedral intermediate(s) formed during glutamine hydrolysis. Inhibited by the product CTP, via allosteric rather than competitive inhibition.
  Function: Catalyzes the ATP-dependent amination of UTP to CTP with either L-glutamine or ammonia as the source of nitrogen. Regulates intracellular CTP levels through interactions with the four ribonucleotide triphosphates.
  Evidence for the pathway: by sequence model
